e2f1 destruction pathway

Organism: Homo sapiens
Source: BioCarta (as imported by the Pathway Interaction Database) skp2e2fpathway

Outcomes:
- protein ubiquitination: activators (+): SKP2/SKP1/CUL1/CDC34

Steps (the source gives no order; links and order are inferred where one step's product is used by another):

1. Complex assembly
RB/E2F-1 -> E2F-1 (E2F1) + RB (RB1) {active}
Catalyst: Cyclin E/CDK2
Where:
  RB/E2F-1 = complex of RB (RB1), E2F-1 (E2F1)
  Cyclin E/CDK2 = complex of Cyclin E (CCNE1), CDK2
Followed by: step 4, step 2

2. Complex assembly
E2F-1 (E2F1) + DP-1 (TFDP1) -> E2F-1/DP-1 [nucleus]
Where:
  E2F-1/DP-1 = complex of E2F-1 (E2F1), DP-1 (TFDP1)
Followed by: step 3

3. Gene expression
Activators (+): E2F-1/DP-1 [nucleus]

4.
E2F-1 (E2F1) -> E2F-1 (E2F1) {active}
Catalyst: CYCLIN A/CDK2
Where:
  CYCLIN A/CDK2 = complex of CYCLIN A (CCNA1), CDK2

Genes (10): CCNA1, CCNE1, CDC34, CDK2, CUL1, E2F1, RB1, SKP1, SKP2, TFDP1